salvianolic acid C
Mus musculus, Comparative Toxicogenomics Database, MeSH C000597819

Interactions in context:
- [Xiao-Ke-An results in increased abundance of salvianolic acid C] which results in decreased activity of DPP4 protein (PMID 32535096)
